Regulator: miR-429
Type: microRNA
Organism: Homo sapiens
Identifier: URS000055BBE5_9606

Targets:
- miR-429 (microRNA) destabilizes ZEB1 by post transcriptional regulation. PMID 18376396
- miR-429 (microRNA) destabilizes ZEB2 by post transcriptional regulation. PMID 18376396